Glyceroltripalmitoleate (cpd29867) in ModelSEED biochemistry

Formed in:
- Glycerol + Palmitoleic acid <=> 3 H2O + Glyceroltripalmitoleate (rxn31592)
Consumed in:
- 1.466 Glycerol trioleate + 0.373 glycerol tripalmitate + 1.035 Glyceroltrilinolate + 0.157 Glyceroltrilinoleate + 0.034 Glyceroltripalmitoleate + 0.093 Glyceroltristearate <=> lipids (rxn31596)